MNXR147886: R02854

Reaction: D-lombricine + L-ornithine = D-serine + L-arginine
Not balanced or not checked.

The same reaction in each source database:
- ModelSEED rxn02047 (R02854): L-Arginine + D-Serine = Ornithine + D-Lombricine
- ModelSEED rxn15371 (R02854): L-Arginine + D-Serine = Ornithine + D-Lombricine
